EYA2
Organism: Homo sapiens

Complexes listed under this subunit:
- EYA2 x4 [PDB; PDB:7f8h, PDB:5zma, PDB:7f8g, PDB:3hb0, PDB:3geb, PDB:3hb1]